MNXR169009: reaction in the MetaNetX namespace

Reaction: Co(I)-[methylated-thiol-specific corrinoid protein] (MNXM1090364) + methyl-coenzyme M (MNXM671) = methyl-Co(III)-[methylated-thiol-specific corrinoid protein] (MNXM1090365) + coenzyme M (MNXM399)
Not balanced or not checked.

The same reaction in each source database:
- Rhea 47192: methyl-Co(III)-[methylated-thiol-specific corrinoid protein] + coenzyme M = Co(I)-[methylated-thiol-specific corrinoid protein] + methyl-coenzyme M + H(+)
